MNXR130987: 3alpha-hydroxysteroid dehydrogenase (Re-specific)

Reaction: 3beta-Hydroxyhexobarbital (MNXM166279) + NADP(+) (MNXM5) = 3-oxohexobarbital (MNXM36760) + NADPH (MNXM738702)
Not balanced or not checked.
Compounds:
- 3beta-Hydroxyhexobarbital (MNXM166279; sabiorkM:27267)
- NADP(+) (MNXM5; chebi:58349), C21H25N7O17P3, charge -3, SMILES NC(=O)C1=CC=C[N+]([C@@H]2O[C@H](COP(=O)([O-])OP(=O)([O-])OC[C@H]3O[C@@H](N4C=NC5=C4N=CN=C5N)[C@H](OP(=O)([O-])[O-])[C@@H]3O)[C@@H](O)[C@H]2O)=C1
- 3-oxohexobarbital (MNXM36760; chebi:1643), C12H15N2O4, charge 1, SMILES CN1C(=O)[N+](=O)C(=O)C(C)(C2=CCCCC2)C1=O
- NADPH (MNXM738702; chebi:57783), C21H26N7O17P3, charge -4, SMILES NC(=O)C1=CN([C@@H]2O[C@H](COP(=O)([O-])OP(=O)([O-])OC[C@H]3O[C@@H](N4C=NC5=C4N=CN=C5N)[C@H](OP(=O)([O-])[O-])[C@@H]3O)[C@@H](O)[C@H]2O)C=CC1
EC numbers: 1.1.1.213 (3alpha-hydroxysteroid dehydrogenase (Re-specific))

The same reaction in each source database:
- SABIO-RK 11995: NADP+ + 3beta-Hydroxyhexobarbital = H+ + NADPH + 3-Oxohexobarbital
